Metabolic pathway of n-alkanes and the enzymes implicated in oxidation and hydroxylation processes in Y
The metabolism and genetic regulation of lipids in the oleaginous yeast Yarrowia lipolytica. Didiana Gálvez-López, et al. Braz J Microbiol. 2019 Jan;50(1):23-31. PMC6863248, F1

Metabolic pathway of n-alkanes and the enzymes implicated in oxidation and hydroxylation processes in Y. lipolytica

Text mining of the figure suggests these Homo sapiens genes: ALDH9A1, ALDH1A1, ALDH2, ALDH3A1, ALDH1A3, ALDH3B1, ALDH3A2, ALDH7A1, ALDH5A1, ALDH1A2
